Curated chemical-gene interactions, Comparative Toxicogenomics Database
Organism: Danio rerio

The compound results in increased expression of protein:
- cyp19a1b (PMID 27245768)

Compound: Norethindrone Acetate (MeSH D000077563)
